MNXR191984: 4-Hydroxy-benzyl alcohol exchange

Reaction: beta-D-glucose 6-phosphate (MNXM1105856) [side 1] = beta-D-glucose 6-phosphate (MNXM1105856) [side 2]
Mass and charge balanced. Transport between compartments.
Compounds:
- beta-D-glucose 6-phosphate (MNXM1105856; chebi:58247), C6H11O9P, charge -2, SMILES O=P([O-])([O-])OC[C@H]1O[C@@H](O)[C@H](O)[C@@H](O)[C@@H]1O

The same reaction in each source database:
- BiGG EX_g6p_B_e (4-Hydroxy-benzyl alcohol exchange): Beta D glucose 6 phosphate C6H11O9P [model boundary] = Beta D glucose 6 phosphate C6H11O9P [extracellular]
- BiGG G6P_Bt (G6P Bt): Beta D glucose 6 phosphate C6H11O9P [cytosol] = Beta D glucose 6 phosphate C6H11O9P [extracellular]
- ModelSEED rxn29246 (TRANS-RXNAVI-12503.ce): beta-D-Glucose 6-phosphate [outside] = beta-D-Glucose 6-phosphate [inside]
- ModelSEED rxn32261 (TRANS-RXNAVI-12503.ce; TR_met848_c_v): beta-D-Glucose 6-phosphate [inside] = beta-D-Glucose 6-phosphate [outside]
